Organism: Bos taurus
Type: enzyme
General function: Involved in actin binding
Specific function: Myosins are actin-based motor molecules with ATPase activity. Unconventional myosins serve in intracellular movements. Their highly divergent tails are presumed to bind to membranous compartments, which would be moved relative to actin filaments. Involved in glucose transporter recycling in response to insulin by regulating movement of intracellular GLUT4-containing vesicles to the plasma membrane. Component of the hair cell's (the sensory cells of the inner ear) adaptation-motor complex. Acts as a mediator of adaptation of mechanoelectrical transduction in stereocilia of vestibular hair cells. Binds phosphoinositides and links the actin cytoskeleton to cellular membranes (By similarity).; FUNCTION: Isoform 3 is involved in regulation of transcription. Associated with transcriptional active ribosomal genes. Appears to cooperate with the WICH chromatin-remodeling complex to facilitate transcription. Necessary for the formation of the first phosphodiester bond during transcription initiation (By similarity).

Associated metabolites
D-Glucose; Inositol 1,4,5-trisphosphate; PIP2(16:0/16:0); PIP2(16:0/16:1(9Z)); PIP2(16:0/16:2(9Z,12Z)); PIP2(16:0/18:0); PIP2(16:0/18:1(11Z)); PIP2(16:0/18:1(9Z)); PIP2(16:0/18:2(9Z,12Z)); PIP2(16:0/20:1(11Z)); PIP2(16:0/20:2(11Z,14Z)); PIP2(16:0/20:3(5Z,8Z,11Z)); PIP2(16:0/20:3(8Z,11Z,14Z)); PIP2(16:0/20:4(5Z,8Z,11Z,14Z)); PIP2(16:0/20:4(8Z,11Z,14Z,17Z)); PIP2(16:0/22:2(13Z,16Z)); PIP2(16:0/22:3(10Z,13Z,16Z)); PIP2(16:0/22:4(10Z,13Z,16Z,19Z)); PIP2(16:0/22:4(7Z,10Z,13Z,16Z)); PIP2(16:0/22:5(4Z,7Z,10Z,13Z,16Z)); PIP2(16:0/22:5(7Z,10Z,13Z,16Z,19Z)); PIP2(16:1(9Z)/16:0); PIP2(16:1(9Z)/16:1(9Z)); PIP2(16:1(9Z)/18:0); PIP2(16:1(9Z)/18:1(11Z)); PIP2(16:1(9Z)/18:1(9Z)); PIP2(16:2(9Z,12Z)/16:0); PIP2(16:2(9Z,12Z)/18:0); PIP2(16:2(9Z,12Z)/22:3(10Z,13Z,16Z)); PIP2(18:0/16:0); PIP2(18:0/16:1(9Z)); PIP2(18:0/16:2(9Z,12Z)); PIP2(18:0/18:1(11Z)); PIP2(18:0/18:1(9Z)); PIP2(18:0/18:2(9Z,12Z)); PIP2(18:0/18:3(6Z,9Z,12Z)); PIP2(18:0/18:3(9Z,12Z,15Z)); PIP2(18:0/20:2(11Z,14Z)); PIP2(18:0/20:3(5Z,8Z,11Z)); PIP2(18:0/20:3(8Z,11Z,14Z)); PIP2(18:0/20:4(5Z,8Z,11Z,14Z)); PIP2(18:0/20:4(8Z,11Z,14Z,17Z)); PIP2(18:1(11Z)/16:0); PIP2(18:1(11Z)/16:1(9Z)); PIP2(18:1(11Z)/18:0); PIP2(18:1(11Z)/18:1(11Z)); PIP2(18:1(11Z)/18:1(9Z)); PIP2(18:1(11Z)/18:2(9Z,12Z)); PIP2(18:1(11Z)/18:3(6Z,9Z,12Z)); PIP2(18:1(11Z)/18:3(9Z,12Z,15Z)); PIP2(18:1(11Z)/20:1(11Z)); PIP2(18:1(11Z)/20:3(5Z,8Z,11Z)); PIP2(18:1(11Z)/20:3(8Z,11Z,14Z)); PIP2(18:1(11Z)/20:4(5Z,8Z,11Z,14Z)); PIP2(18:1(11Z)/20:4(8Z,11Z,14Z,17Z)); PIP2(18:1(9Z)/16:0); PIP2(18:1(9Z)/16:1(9Z)); PIP2(18:1(9Z)/18:0); PIP2(18:1(9Z)/18:1(11Z)); PIP2(18:1(9Z)/18:1(9Z)); PIP2(18:1(9Z)/18:2(9Z,12Z)); PIP2(18:1(9Z)/18:3(6Z,9Z,12Z)); PIP2(18:1(9Z)/18:3(9Z,12Z,15Z)); PIP2(18:1(9Z)/20:1(11Z)); PIP2(18:1(9Z)/20:3(5Z,8Z,11Z)); PIP2(18:1(9Z)/20:3(8Z,11Z,14Z)); PIP2(18:1(9Z)/20:4(5Z,8Z,11Z,14Z)); PIP2(18:1(9Z)/20:4(8Z,11Z,14Z,17Z)); PIP2(18:2(9Z,12Z)/16:0); PIP2(18:2(9Z,12Z)/18:0); PIP2(18:2(9Z,12Z)/18:1(11Z)); PIP2(18:2(9Z,12Z)/18:1(9Z)); PIP2(18:2(9Z,12Z)/18:2(9Z,12Z)); PIP2(18:2(9Z,12Z)/20:0); PIP2(18:2(9Z,12Z)/20:1(11Z)); PIP2(18:2(9Z,12Z)/20:2(11Z,14Z)); PIP2(18:2(9Z,12Z)/20:3(5Z,8Z,11Z)); PIP2(18:2(9Z,12Z)/20:3(8Z,11Z,14Z)); PIP2(18:3(6Z,9Z,12Z)/18:0); PIP2(18:3(6Z,9Z,12Z)/18:1(11Z)); PIP2(18:3(6Z,9Z,12Z)/18:1(9Z)); PIP2(18:3(9Z,12Z,15Z)/18:0); PIP2(18:3(9Z,12Z,15Z)/18:1(11Z)); PIP2(18:3(9Z,12Z,15Z)/18:1(9Z)); PIP2(20:0/18:2(9Z,12Z)); PIP2(20:1(11Z)/16:0); PIP2(20:1(11Z)/18:1(11Z)); PIP2(20:1(11Z)/18:1(9Z)); PIP2(20:1(11Z)/18:2(9Z,12Z)); PIP2(20:2(11Z,14Z)/16:0); PIP2(20:2(11Z,14Z)/18:0); PIP2(20:2(11Z,14Z)/18:2(9Z,12Z)); PIP2(20:3(5Z,8Z,11Z)/16:0); PIP2(20:3(5Z,8Z,11Z)/18:0); PIP2(20:3(5Z,8Z,11Z)/18:1(11Z)); PIP2(20:3(5Z,8Z,11Z)/18:1(9Z)); PIP2(20:3(5Z,8Z,11Z)/18:2(9Z,12Z)); PIP2(20:3(8Z,11Z,14Z)/16:0); PIP2(20:3(8Z,11Z,14Z)/18:0); PIP2(20:3(8Z,11Z,14Z)/18:1(11Z)); PIP2(20:3(8Z,11Z,14Z)/18:1(9Z)); PIP2(20:3(8Z,11Z,14Z)/18:2(9Z,12Z)); PIP2(20:4(5Z,8Z,11Z,14Z)/16:0); PIP2(20:4(5Z,8Z,11Z,14Z)/18:0); PIP2(20:4(5Z,8Z,11Z,14Z)/18:1(11Z)); PIP2(20:4(5Z,8Z,11Z,14Z)/18:1(9Z)); PIP2(20:4(8Z,11Z,14Z,17Z)/16:0); PIP2(20:4(8Z,11Z,14Z,17Z)/18:0); PIP2(20:4(8Z,11Z,14Z,17Z)/18:1(11Z)); PIP2(20:4(8Z,11Z,14Z,17Z)/18:1(9Z)); PIP2(22:2(13Z,16Z)/16:0); PIP2(22:3(10Z,13Z,16Z)/16:0); PIP2(22:3(10Z,13Z,16Z)/16:2(9Z,12Z)); PIP2(22:4(10Z,13Z,16Z,19Z)/16:0); PIP2(22:4(7Z,10Z,13Z,16Z)/16:0); PIP2(22:5(4Z,7Z,10Z,13Z,16Z)/16:0); PIP2(22:5(7Z,10Z,13Z,16Z,19Z)/16:0)

Protein: Myosin-Ic (gene MYO1C, UniProt Q27966, BMDBP01330)